Urobilinogen
Mus musculus, Comparative Toxicogenomics Database, MeSH D014558

Effects on cell and tissue processes:
- [[Benzo(a)pyrene co-treated with 4-(N-methyl-N-nitrosamino)-1-(3-pyridyl)-1-butanone] affects metabolic process] which affects the abundance of Urobilinogen, in Feces (PMID 33939976)
